Organism: Arabidopsis thaliana
Source: PlantGSEA

Genes (72):
AGL42 ARF4 ARI15 AT1G05340 AT1G23960 AT1G24996 AT1G43040 AT1G43140 AT1G52710 AT1G60750 AT1G61180 AT1G61500 AT1G62480 AT1G62500 AT1G62510 AT2G25450 AT2G41650 AT2G43535 AT2G43660 AT3G27200 AT3G27360 AT3G27610 AT3G44400 AT3G44430 AT3G46270
AT3G46490 AT3G47210 AT3G47680 AT3G62460 AT4G00955 AT4G01910 AT4G01920 AT4G01930 AT4G02540 AT4G10500 AT4G13440 AT4G15390 AT5G10210 AT5G22530 AT5G22860 AT5G23840 AT5G35450 AT5G37890 AT5G37990 AT5G43030 AT5G43040 AT5G45840 AT5G54020 AT5G54040 AT5G55790
AT5G62340 CYP705A27 CYP706A2 CYP706A7 CYP71B26 DAR4 EP3 FKF1 FMO1 IGMT4 LpxC1 LSU2 NAC3 PDIL1-5 PLC9 PP2-A3 PSRP6 scpl42 TCH3 UBQ11 XTH17 ZW9

Upregulated genes in sol2 mutant in GeneChip analysis (Data 2 PubmedID:18854335)

Gene list: MIWA_SOL2-MUTANT_GENECHIP_UP
Arabidopsis sol2 mutants showed CLV3 peptide resistance. Twenty-six synthetic CLE peptides were examined in the clv1, clv2 and sol2 mutants. sol2 showed different levels of resistance to the various peptides, and the spectrum of peptide resistance was quite similar to that of clv2. SOL2 encoded a receptor-like kinase protein which is identical to CORYNE (CRN). GeneChip analysis revealed that the expression of several genes was altered in the sol2 root tip. Here, we suggest that SOL2, together with CLV2, plays an important role in the regulation of root eristem development through the CLE signaling pathway.
Authors: Liming Lai and Xijin Ge
Collection: Literature
